Lithium
Bos taurus, Comparative Toxicogenomics Database, MeSH D008094

Lithium results in increased expression of protein:
- CDKN1A, TP53 (PMID 11337498)

Lithium results in increased expression of mRNA:
- CDKN1A (PMID 11337498)

Effects on cell and tissue processes:
- Lithium results in decreased cell cycle, in Aorta, Endothelial Cells, Cells, Cultured (PMID 11337498)
